# 8-Deoxylactucin
KEGG compound C09392

## Properties
- Formula: C15H16O4
- Exact mass: 260.1049
- Mol weight: 260.28

## Classification
- Phytochemical compounds > Terpenoids > Sesquiterpenoids (C15) > Guaianolide

## Cross-references
- CAS: 65725-10-2
- PubChem: 11583
- KNApSAcK: C00003247
- NIKKAJI: J625.196J
